Pathway figure: Proteomic Analysis of a Sea-Ice Diatom: Salinity Acclimation Provides New Insight into the Dimethylsulfoniopropionate Production Pathway
Paper: Proteomic Analysis of a Sea-Ice Diatom: Salinity Acclimation Provides New Insight into the Dimethylsulfoniopropionate Production Pathway. Barbara R. Lyon, et al. Plant Physiol. 2011 Dec;157(4):1926-1941. PMC3327215, F6
Automatic matches of the figure's words to Homo sapiens gene names (unchecked): FCP1, HBFQTL2, ATP8A2, DECR1, RAB8A, MAP2K1

Caption: Proteins identified in this study represent the four enzyme classes of the proposed algal Met-DMSP synthesis pathway (adapted from ; ) and active methyl cycle proteins that are important for regenerating the SAM methyl donor for the penultimate step in DMSP synthesis. Underlined proteins increased with hypersalinity-induced DMSP accumulation. Based on lack of de novo Met synthesis proteins, presence of chloroplast-targeting preseqences on potential DMSP pathway enzymes, coupled with decreases in FCPs, we propose FCPs provide MET/CYS precursors for chloroplast-localized DMSP synthesis to help protect photosynthetic machinery from osmotic and oxidative damage.
